Target: polybromo 1
Class: protein
Family: Non-enzymatic BRD containing proteins
Genes: human PBRM1; mouse Pbrm1; rat Pbrm1

Ligands:
- GNE-064 (inhibitor, inhibition; pIC50 7.7; human; PMID 35930799)
- GNE-235 (inhibitor, binding; pKd 6.6; human; PMID 37702400)
- GNE-235 (inhibitor, binding; pKd 4.8; human; PMID 37702400)
- PFI-3 (inhibitor, binding, selective; pKd 7.3; human)